Pathway: L-histidine degradation into L-glutamate
Organism: Porphyromonas gingivalis (strain ATCC 33277 / DSM 20709 / CIP 103683 / JCM 12257 / NCTC 11834 / 2561)

Class: Amino-acid degradation

Sub-pathway: N-formimidoyl-L-glutamate from L-histidine
Step 3 of 3: Imidazolonepropionase, gene hutI (PGN_1634), UniProt B2RLA8, EC 3.5.2.7
  4-imidazolone-5-propanoate + H2O = N-formimidoyl-L-glutamate [RHEA:23660]
  Cofactors: Zn(2+), Fe(3+)
  Location: Cytoplasm
  Function: Catalyzes the hydrolytic cleavage of the carbon-nitrogen bond in imidazolone-5-propanoate to yield N-formimidoyl-L-glutamate. It is the third step in the universal histidine degradation pathway.
  Evidence for the pathway: by sequence model
